Schematic representation of the influence of photoperiod on deiodinase enzyme gene expression in the hypothalamus
The Role of Hypothalamic Tri-Iodothyronine Availability in Seasonal Regulation of Energy Balance and Body Weight. Michelle Murphy, et al. J Thyroid Res. 2011;2011:387562. PMC3134268, Figure 1

Schematic representation of the influence of photoperiod on deiodinase enzyme gene expression in the hypothalamus. In mammals, photoperiodic information detected by the retina is relayed via the suprachiasmatic nucleus (SCN) to the pineal gland, where the nocturnal secretion of melatonin signals directly to the pars tuberalis. In birds, photoperiodic signalling is not dependent on this pineal-melatonin pathway. Across both vertebrate groups, long photoperiods promote TSHβ production by the pars tuberalis which maintains DIO2 expression in tanycytes. T4 is taken up from the circulation via MCT8 transporters and is converted by type 2 deiodinase (DIO2) to T3 which exerts local anabolic actions within the mediobasal hypothalamus. In short photoperiods (SD) the long nocturnal duration of melatonin reduces TSHβ production, expression of type 3 deiodinase (DIO3) is upregulated, thus, inactive metabolites of T4 are produced resulting in a catabolic state.

Candidate Homo sapiens genes, from OCR of the figure and alias matching: TSHB, DIO3, DIO2, TSHR
